Organism: Escherichia coli O6:H1 (strain CFT073 / ATCC 700928 / UPEC)

Sub-pathway: alpha-ribazole from 5,6-dimethylbenzimidazole
Step 1 of 2: Nicotinate-nucleotide--dimethylbenzimidazole phosphoribosyltransferase, gene cobT (c2477), UniProt Q8FGA5, EC 2.4.2.21
  5,6-dimethylbenzimidazole + nicotinate beta-D-ribonucleotide = alpha-ribazole 5'-phosphate + nicotinate + H(+) [RHEA:11196]
  Function: Catalyzes the synthesis of alpha-ribazole-5'-phosphate from nicotinate mononucleotide (NAMN) and 5,6-dimethylbenzimidazole (DMB).
  Evidence for the pathway: by sequence model

Pathway: alpha-ribazole biosynthesis (nucleoside biosynthesis) in Escherichia coli O6:H1 (strain CFT073 / ATCC 700928 / UPEC).
